# Solitary median maxillary central incisor syndrome
KEGG disease H00652
Category: Congenital malformation

Solitary median maxillary central incisor (SMMCI) syndrome is a rare dental anomaly characterized by the presence of a central incisor with symmetric crown form positioned at the maxillary mid-axis. Missense mutations in the SHH, a key player in ventral axis patterning, are associated with the disorder.

[Genes]
SHH (sonic hedgehog signaling molecule)

[Pathways]
Hedgehog signaling pathway (hsa04340)
Axon guidance (hsa04360)

[Classification]
Human diseases in ICD-11 classification > 20 Developmental anomalies > Structural developmental anomalies primarily affecting one body system > Structural developmental anomalies of the face, mouth or teeth > LA30  Structural developmental anomalies of teeth and periodontal tissues

[Cross-references]
ICD-11: LA30.4
MeSH: C537342
OMIM: 147250

[References]
Garavelli L et al. Solitary median maxillary central incisor syndrome: clinical case with a novel mutation of sonic hedgehog. Am J Med Genet A 127A:93-5 (2004) doi:10.1002/ajmg.a.20685
Bolan M et al. Solitary median maxillary central incisor. J Dent Child (Chic) 76:82-6 (2009)
